L-xylose 1-dehydrogenase
EC 1.1.1.113
Class: Oxidoreductases > Acting on the CH-OH group of donors > With NAD+ or NADP+ as acceptor
Systematic name: L-xylose:NADP+ 1-oxidoreductase
Also called: L-xylose dehydrogenase; NADPH-xylose reductase

## Reaction
L-xylose + NADP+ = L-xylono-1,4-lactone + NADPH + H+

## Reactions in KEGG
L-Xylose + NADP+ <=> L-Xylono-1,4-lactone + NADPH + H+ (R03586)

## Substrates
L-xylose; NADP+

## Products
L-xylono-1,4-lactone; NADPH; H+

## Comment
Also oxidizes D-arabinose and D-lyxose.

## History
EC 1.1.1.113 created 1972

## References
UEHARA K and TAKEDA M. L-Xylose dehydrogenase in baker's yeast. J Biochem 52:461-3 (1962) PMID:13995171
